Left side:
- 7-carboxy-7-carbaguanine [7-carboxylato-7-deazaguanine]: CHEBI:61036; formula C7H5N4O3, charge -1; SMILES Nc1nc2[nH]cc(C(=O)[O-])c2c(=O)[nH]1
- ATP [ATP(4−)]: CHEBI:30616; formula C10H12N5O13P3, charge -4; SMILES Nc1ncnc2c1ncn2[C@@H]1O[C@H](COP(=O)([O-])OP(=O)([O-])OP(=O)([O-])[O-])[C@@H](O)[C@H]1O
- H(+) [hydron]: CHEBI:15378; formula H, charge 1; SMILES [H+]
Right side:
- 7-carboxyadenylyl-7-carbaguanine [7-carboxyadenylyl-7-carbaguanine(1−)]: CHEBI:234255; formula C17H17N9O9P, charge -1; SMILES Nc1nc2[nH]cc(C(=O)OP(=O)([O-])OC[C@H]3O[C@@H](n4cnc5c(N)ncnc54)[C@H](O)[C@@H]3O)c2c(=O)[nH]1
- diphosphate [diphosphate(3−)]: CHEBI:33019; formula HO7P2, charge -3; SMILES O=P([O-])([O-])OP(=O)([O-])O
Reaction SMILES (left to right): N/C1=N/C2=C(C(=O)N1)C(C(=O)[O-])=CN2.NC1=NC=NC2=C1N=CN2[C@@H]1O[C@H](COP(=O)([O-])OP(=O)([O-])OP(=O)([O-])[O-])[C@@H](O)[C@H]1O.[H+]>>NC1=NC=NC2=C1/N=C\N2[C@@H]1O[C@H](COP(=O)([O-])OC(=O)C2=CNC3=C2C(=O)N/C(N)=N\3)[C@@H](O)[C@H]1O.O=P([O-])([O-])OP(=O)([O-])O
Status: approved, chemically balanced.

Enzymes curated in Swiss-Prot (520 proteins, 513 organisms):
- Bacillus subtilis (strain 168): queC, 7-cyano-7-deazaguanine synthase (O31675; physiological direction left-to-right; experimental; PMID:26228534)
- Acaryochloris marina (strain MBIC 11017): queC, 7-cyano-7-deazaguanine synthase (B0C253; physiological direction left-to-right; by sequence model)
- Acetivibrio thermocellus (strain ATCC 27405 / DSM 1237 / JCM 9322 / NBRC 103400 / NCIMB 10682 / NRRL B-4536 / VPI 7372) (Clostridium thermocellum): queC, 7-cyano-7-deazaguanine synthase (A3DK21; physiological direction left-to-right; by sequence model)
- Acidobacterium capsulatum (strain ATCC 51196 / DSM 11244 / BCRC 80197 / JCM 7670 / NBRC 15755 / NCIMB 13165 / 161): queC, 7-cyano-7-deazaguanine synthase (C1F844; physiological direction left-to-right; by sequence model)
- Acidovorax ebreus (strain TPSY) (Diaphorobacter sp. (strain TPSY)): queC, 7-cyano-7-deazaguanine synthase (B9MBJ3; physiological direction left-to-right; by sequence model)
- Acidovorax sp. (strain JS42): queC, 7-cyano-7-deazaguanine synthase (A1W9G0; physiological direction left-to-right; by sequence model)
- Acinetobacter baylyi (strain ATCC 33305 / BD413 / ADP1): queC, 7-cyano-7-deazaguanine synthase (Q6F9A3; physiological direction left-to-right; by sequence model)
- Actinobacillus pleuropneumoniae serotype 3 (strain JL03): queC, 7-cyano-7-deazaguanine synthase (B0BQ32; physiological direction left-to-right; by sequence model)
- Actinobacillus pleuropneumoniae serotype 5b (strain L20): queC, 7-cyano-7-deazaguanine synthase (A3N1A3; physiological direction left-to-right; by sequence model)
- Actinobacillus pleuropneumoniae serotype 7 (strain AP76): queC, 7-cyano-7-deazaguanine synthase (B3H1X8; physiological direction left-to-right; by sequence model)
- Actinobacillus succinogenes (strain ATCC 55618 / DSM 22257 / CCUG 43843 / 130Z): queC, 7-cyano-7-deazaguanine synthase (A6VQW6; physiological direction left-to-right; by sequence model)
- Aeromonas hydrophila subsp. hydrophila (strain ATCC 7966 / DSM 30187 / BCRC 13018 / CCUG 14551 / JCM 1027 / KCTC 2358 / NCIMB 9240 / NCTC 8049): queC, 7-cyano-7-deazaguanine synthase (A0KJA0; physiological direction left-to-right; by sequence model)
- Aeromonas salmonicida (strain A449): queC, 7-cyano-7-deazaguanine synthase (A4SLT2; physiological direction left-to-right; by sequence model)
- Aeropyrum pernix (strain ATCC 700893 / DSM 11879 / JCM 9820 / NBRC 100138 / K1): queC, 7-cyano-7-deazaguanine synthase (Q9YBY0; physiological direction left-to-right; by sequence model)
- Agrobacterium fabrum (strain C58 / ATCC 33970) (Agrobacterium tumefaciens (strain C58)): queC, 7-cyano-7-deazaguanine synthase (Q8UAM7; physiological direction left-to-right; by sequence model)
- Albidiferax ferrireducens (strain ATCC BAA-621 / DSM 15236 / T118) (Rhodoferax ferrireducens): queC, 7-cyano-7-deazaguanine synthase (Q220R7; physiological direction left-to-right; by sequence model)
- Alcanivorax borkumensis (strain ATCC 700651 / DSM 11573 / NCIMB 13689 / SK2): queC, 7-cyano-7-deazaguanine synthase (Q0VRI8; physiological direction left-to-right; by sequence model)
- Aliarcobacter butzleri (strain RM4018) (Arcobacter butzleri): queC, 7-cyano-7-deazaguanine synthase (A8EWF5; physiological direction left-to-right; by sequence model)
- Aliivibrio fischeri (strain ATCC 700601 / ES114) (Vibrio fischeri): queC, 7-cyano-7-deazaguanine synthase (Q5E4H1; physiological direction left-to-right; by sequence model)
- Aliivibrio fischeri (strain MJ11) (Vibrio fischeri): queC, 7-cyano-7-deazaguanine synthase (B5FF08; physiological direction left-to-right; by sequence model)
- Aliivibrio salmonicida (strain LFI1238) (Vibrio salmonicida (strain LFI1238)): queC, 7-cyano-7-deazaguanine synthase (B6EH68; physiological direction left-to-right; by sequence model)
- Alkalilimnicola ehrlichii (strain ATCC BAA-1101 / DSM 17681 / MLHE-1): queC, 7-cyano-7-deazaguanine synthase (Q0A550; physiological direction left-to-right; by sequence model)
- Alteromonas mediterranea (strain DSM 17117 / CIP 110805 / LMG 28347 / Deep ecotype): queC, 7-cyano-7-deazaguanine synthase (B4RTX3; physiological direction left-to-right; by sequence model)
- Anaeromyxobacter dehalogenans (strain 2CP-C): queC, 7-cyano-7-deazaguanine synthase (Q2IG55; physiological direction left-to-right; by sequence model)
- Anaeromyxobacter sp. (strain Fw109-5): queC, 7-cyano-7-deazaguanine synthase (A7HHA2; physiological direction left-to-right; by sequence model)
- Anoxybacillus flavithermus (strain DSM 21510 / WK1): queC, 7-cyano-7-deazaguanine synthase (B7GLA4; physiological direction left-to-right; by sequence model)
- Aquifex aeolicus (strain VF5): queC, 7-cyano-7-deazaguanine synthase (O67003; physiological direction left-to-right; by sequence model)
- Archaeoglobus fulgidus (strain ATCC 49558 / DSM 4304 / JCM 9628 / NBRC 100126 / VC-16): queC, 7-cyano-7-deazaguanine synthase (O29807; physiological direction left-to-right; by sequence model)
- Aromatoleum aromaticum (strain DSM 19018 / LMG 30748 / EbN1) (Azoarcus sp. (strain EbN1)): queC, 7-cyano-7-deazaguanine synthase (Q5P4Z2; physiological direction left-to-right; by sequence model)
- Azoarcus olearius: queC, 7-cyano-7-deazaguanine synthase (A1K2H5; physiological direction left-to-right; by sequence model)
- Azorhizobium caulinodans (strain ATCC 43989 / DSM 5975 / JCM 20966 / LMG 6465 / NBRC 14845 / NCIMB 13405 / ORS 571): queC, 7-cyano-7-deazaguanine synthase (A8IMX7; physiological direction left-to-right; by sequence model)
- Azotobacter vinelandii (strain DJ / ATCC BAA-1303): queC, 7-cyano-7-deazaguanine synthase (C1DRE9; physiological direction left-to-right; by sequence model)
- Bacillus anthracis: queC, 7-cyano-7-deazaguanine synthase (Q81TC7; physiological direction left-to-right; by sequence model)
- Bacillus anthracis (strain A0248): queC, 7-cyano-7-deazaguanine synthase (C3P4F6; physiological direction left-to-right; by sequence model)
- Bacillus anthracis (strain CDC 684 / NRRL 3495): queC, 7-cyano-7-deazaguanine synthase (C3LAL0; physiological direction left-to-right; by sequence model)
- Bacillus cereus (strain 03BB102): queC, 7-cyano-7-deazaguanine synthase (C1EM49; physiological direction left-to-right; by sequence model)
- Bacillus cereus (strain AH187): queC, 7-cyano-7-deazaguanine synthase (B7HK63; physiological direction left-to-right; by sequence model)
- Bacillus cereus (strain AH820): queC, 7-cyano-7-deazaguanine synthase (B7JFS4; physiological direction left-to-right; by sequence model)
- Bacillus cereus (strain ATCC 10987 / NRS 248): queC, 7-cyano-7-deazaguanine synthase (Q73BG0; physiological direction left-to-right; by sequence model)
- Bacillus cereus (strain ATCC 14579 / DSM 31 / CCUG 7414 / JCM 2152 / NBRC 15305 / NCIMB 9373 / NCTC 2599 / NRRL B-3711): queC, 7-cyano-7-deazaguanine synthase (Q81G69; physiological direction left-to-right; by sequence model)
- Bacillus cereus (strain B4264): queC, 7-cyano-7-deazaguanine synthase (B7HH96; physiological direction left-to-right; by sequence model)
- Bacillus cereus (strain G9842): queC, 7-cyano-7-deazaguanine synthase (B7IN35; physiological direction left-to-right; by sequence model)
- Bacillus cereus (strain Q1): queC, 7-cyano-7-deazaguanine synthase (B9IUT0; physiological direction left-to-right; by sequence model)
- Bacillus cereus (strain ZK / E33L): queC, 7-cyano-7-deazaguanine synthase (Q63E31; physiological direction left-to-right; by sequence model)
- Bacillus cytotoxicus (strain DSM 22905 / CIP 110041 / 391-98 / NVH 391-98): queC, 7-cyano-7-deazaguanine synthase (A7GMN2; physiological direction left-to-right; by sequence model)
- Bacillus licheniformis (strain ATCC 14580 / DSM 13 / JCM 2505 / CCUG 7422 / NBRC 12200 / NCIMB 9375 / NCTC 10341 / NRRL NRS-1264 / Gibson 46): queC, 7-cyano-7-deazaguanine synthase (Q65KI6; physiological direction left-to-right; by sequence model)
- Bacillus mycoides (strain KBAB4) (Bacillus weihenstephanensis): queC, 7-cyano-7-deazaguanine synthase (A9VKR8; physiological direction left-to-right; by sequence model)
- Bacillus pumilus (strain SAFR-032): queC, 7-cyano-7-deazaguanine synthase (A8FCH9; physiological direction left-to-right; by sequence model)
- Bacillus thuringiensis (strain Al Hakam): queC, 7-cyano-7-deazaguanine synthase (A0RBG1; physiological direction left-to-right; by sequence model)
- Bacillus thuringiensis subsp. konkukian (strain 97-27): queC, 7-cyano-7-deazaguanine synthase (Q6HLK6; physiological direction left-to-right; by sequence model)
- Bacillus velezensis (strain DSM 23117 / BGSC 10A6 / LMG 26770 / FZB42) (Bacillus amyloliquefaciens subsp. plantarum): queC, 7-cyano-7-deazaguanine synthase (A7Z3Y6; physiological direction left-to-right; by sequence model)
- Bacteroides fragilis (strain ATCC 25285 / DSM 2151 / CCUG 4856 / JCM 11019 / LMG 10263 / NCTC 9343 / Onslow / VPI 2553 / EN-2): queC, 7-cyano-7-deazaguanine synthase (Q5LFI6; physiological direction left-to-right; by sequence model)
- Bacteroides fragilis (strain YCH46): queC, 7-cyano-7-deazaguanine synthase (Q64WB0; physiological direction left-to-right; by sequence model)
- Bacteroides thetaiotaomicron (strain ATCC 29148 / DSM 2079 / JCM 5827 / CCUG 10774 / NCTC 10582 / VPI-5482 / E50): queC, 7-cyano-7-deazaguanine synthase (Q8A7F8; physiological direction left-to-right; by sequence model)
- Baumannia cicadellinicola subsp. Homalodisca coagulata: queC, 7-cyano-7-deazaguanine synthase (Q1LTK2; physiological direction left-to-right; by sequence model)
- Bdellovibrio bacteriovorus (strain ATCC 15356 / DSM 50701 / NCIMB 9529 / HD100): queC, 7-cyano-7-deazaguanine synthase (Q6MKZ5; physiological direction left-to-right; by sequence model)
- Bordetella avium (strain 197N): queC, 7-cyano-7-deazaguanine synthase (Q2KZT1; physiological direction left-to-right; by sequence model)
- Bordetella bronchiseptica (strain ATCC BAA-588 / NCTC 13252 / RB50) (Alcaligenes bronchisepticus): queC, 7-cyano-7-deazaguanine synthase (Q7WQB2; physiological direction left-to-right; by sequence model)
- Bordetella parapertussis (strain 12822 / ATCC BAA-587 / NCTC 13253): queC, 7-cyano-7-deazaguanine synthase (Q7WCA8; physiological direction left-to-right; by sequence model)
- Bordetella pertussis (strain Tohama I / ATCC BAA-589 / NCTC 13251): queC, 7-cyano-7-deazaguanine synthase (Q7W0D1; physiological direction left-to-right; by sequence model)
- Bradyrhizobium diazoefficiens (strain JCM 10833 / BCRC 13528 / IAM 13628 / NBRC 14792 / USDA 110): queC, 7-cyano-7-deazaguanine synthase (Q89LP8; physiological direction left-to-right; by sequence model)
- Bradyrhizobium sp. (strain BTAi1 / ATCC BAA-1182): queC, 7-cyano-7-deazaguanine synthase (A5EJ03; physiological direction left-to-right; by sequence model)
- Bradyrhizobium sp. (strain ORS 278): queC, 7-cyano-7-deazaguanine synthase (A4YUN8; physiological direction left-to-right; by sequence model)
- Brucella abortus (strain 2308): queC, 7-cyano-7-deazaguanine synthase (Q2YR96; physiological direction left-to-right; by sequence model)
- Brucella abortus (strain S19): queC, 7-cyano-7-deazaguanine synthase (B2S8M9; physiological direction left-to-right; by sequence model)
- Brucella abortus biovar 1 (strain 9-941): queC, 7-cyano-7-deazaguanine synthase (Q57AT2; physiological direction left-to-right; by sequence model)
- Brucella anthropi (strain ATCC 49188 / DSM 6882 / CCUG 24695 / JCM 21032 / LMG 3331 / NBRC 15819 / NCTC 12168 / Alc 37) (Ochrobactrum anthropi): queC, 7-cyano-7-deazaguanine synthase (A6WXM7; physiological direction left-to-right; by sequence model)
- Brucella canis (strain ATCC 23365 / NCTC 10854 / RM-666): queC, 7-cyano-7-deazaguanine synthase (A9M959; physiological direction left-to-right; by sequence model)
- Brucella melitensis biotype 1 (strain ATCC 23456 / CCUG 17765 / NCTC 10094 / 16M): queC, 7-cyano-7-deazaguanine synthase (Q8YJI8; physiological direction left-to-right; by sequence model)
- Brucella melitensis biotype 2 (strain ATCC 23457): queC, 7-cyano-7-deazaguanine synthase (C0RFL5; physiological direction left-to-right; by sequence model)
- Brucella ovis (strain ATCC 25840 / 63/290 / NCTC 10512): queC, 7-cyano-7-deazaguanine synthase (A5VSU2; physiological direction left-to-right; by sequence model)
- Brucella suis (strain ATCC 23445 / NCTC 10510): queC, 7-cyano-7-deazaguanine synthase (B0CIX5; physiological direction left-to-right; by sequence model)
- Brucella suis biovar 1 (strain 1330): queC, 7-cyano-7-deazaguanine synthase (Q8FYB3; physiological direction left-to-right; by sequence model)
- Buchnera aphidicola subsp. Schizaphis graminum (strain Sg): queC, 7-cyano-7-deazaguanine synthase (Q8K986; physiological direction left-to-right; by sequence model)
- Burkholderia ambifaria (strain ATCC BAA-244 / DSM 16087 / CCUG 44356 / LMG 19182 / AMMD) (Burkholderia cepacia (strain AMMD)): queC, 7-cyano-7-deazaguanine synthase (Q0BAU3; physiological direction left-to-right; by sequence model)
- Burkholderia ambifaria (strain MC40-6): queC, 7-cyano-7-deazaguanine synthase (B1YPW9; physiological direction left-to-right; by sequence model)
- Burkholderia cenocepacia (strain ATCC BAA-245 / DSM 16553 / LMG 16656 / NCTC 13227 / J2315 / CF5610) (Burkholderia cepacia (strain J2315)): queC, 7-cyano-7-deazaguanine synthase (B4E7W5; physiological direction left-to-right; by sequence model)
- Burkholderia cenocepacia (strain HI2424): queC, 7-cyano-7-deazaguanine synthase (A0KBJ0; physiological direction left-to-right; by sequence model)
- Burkholderia lata (strain ATCC 17760 / DSM 23089 / LMG 22485 / NCIMB 9086 / R18194 / 383): queC, 7-cyano-7-deazaguanine synthase (Q39BV2; physiological direction left-to-right; by sequence model)
- Burkholderia mallei (strain ATCC 23344): queC, 7-cyano-7-deazaguanine synthase (Q62MS6; physiological direction left-to-right; by sequence model)
- Burkholderia mallei (strain NCTC 10229): queC, 7-cyano-7-deazaguanine synthase (A2S8H7; physiological direction left-to-right; by sequence model)
- Burkholderia mallei (strain NCTC 10247): queC, 7-cyano-7-deazaguanine synthase (A3MNQ3; physiological direction left-to-right; by sequence model)
- Burkholderia mallei (strain SAVP1): queC, 7-cyano-7-deazaguanine synthase (A1V788; physiological direction left-to-right; by sequence model)
- Burkholderia multivorans (strain ATCC 17616 / 249): queC, 7-cyano-7-deazaguanine synthase (A9AC62; physiological direction left-to-right; by sequence model)
- Burkholderia orbicola (strain AU 1054): queC, 7-cyano-7-deazaguanine synthase (Q1BSK1; physiological direction left-to-right; by sequence model)
- Burkholderia orbicola (strain MC0-3): queC, 7-cyano-7-deazaguanine synthase (B1K0I8; physiological direction left-to-right; by sequence model)
- Burkholderia pseudomallei (strain 1106a): queC, 7-cyano-7-deazaguanine synthase (A3NQ33; physiological direction left-to-right; by sequence model)
- Burkholderia pseudomallei (strain 1710b): queC, 7-cyano-7-deazaguanine synthase (Q3JXD3; physiological direction left-to-right; by sequence model)
- Burkholderia pseudomallei (strain 668): queC, 7-cyano-7-deazaguanine synthase (A3N4E3; physiological direction left-to-right; by sequence model)
- Burkholderia pseudomallei (strain K96243): queC, 7-cyano-7-deazaguanine synthase (Q63YL0; physiological direction left-to-right; by sequence model)
- Burkholderia thailandensis (strain ATCC 700388 / DSM 13276 / CCUG 48851 / CIP 106301 / E264): queC, 7-cyano-7-deazaguanine synthase (Q2T2A4; physiological direction left-to-right; by sequence model)
- Burkholderia vietnamiensis (strain G4 / LMG 22486) (Burkholderia cepacia (strain R1808)): queC, 7-cyano-7-deazaguanine synthase (A4JIU1; physiological direction left-to-right; by sequence model)
- Caldicellulosiruptor bescii (strain ATCC BAA-1888 / DSM 6725 / KCTC 15123 / Z-1320) (Anaerocellum thermophilum): queC, 7-cyano-7-deazaguanine synthase (B9MMB0; physiological direction left-to-right; by sequence model)
- Caldicellulosiruptor saccharolyticus (strain ATCC 43494 / DSM 8903 / Tp8T 6331): queC, 7-cyano-7-deazaguanine synthase (A4XFR8; physiological direction left-to-right; by sequence model)
- Campylobacter concisus (strain 13826): queC, 7-cyano-7-deazaguanine synthase (A7ZCA8; physiological direction left-to-right; by sequence model)
- Campylobacter curvus (strain 525.92): queC, 7-cyano-7-deazaguanine synthase (A7GXH1; physiological direction left-to-right; by sequence model)
- Campylobacter fetus subsp. fetus (strain 82-40): queC, 7-cyano-7-deazaguanine synthase (A0RM81; physiological direction left-to-right; by sequence model)
- Campylobacter hominis (strain ATCC BAA-381 / DSM 21671 / CCUG 45161 / LMG 19568 / NCTC 13146 / CH001A): queC, 7-cyano-7-deazaguanine synthase (A7I1D0; physiological direction left-to-right; by sequence model)
- Campylobacter jejuni (strain RM1221): queC, 7-cyano-7-deazaguanine synthase (Q5HXE2; physiological direction left-to-right; by sequence model)
- Campylobacter jejuni subsp. doylei (strain ATCC BAA-1458 / RM4099 / 269.97): queC, 7-cyano-7-deazaguanine synthase (A7H1A8; physiological direction left-to-right; by sequence model)
- Campylobacter jejuni subsp. jejuni serotype O:2 (strain ATCC 700819 / NCTC 11168): queC, 7-cyano-7-deazaguanine synthase (P0C634; physiological direction left-to-right; by sequence model)
- Campylobacter jejuni subsp. jejuni serotype O:23/36 (strain 81-176): queC, 7-cyano-7-deazaguanine synthase (A1VX95; physiological direction left-to-right; by sequence model)
- Campylobacter jejuni subsp. jejuni serotype O:6 (strain 81116 / NCTC 11828): queC, 7-cyano-7-deazaguanine synthase (A8FJH9; physiological direction left-to-right; by sequence model)
- Carboxydothermus hydrogenoformans (strain ATCC BAA-161 / DSM 6008 / Z-2901): queC, 7-cyano-7-deazaguanine synthase (Q3ADI5; physiological direction left-to-right; by sequence model)
- Caulobacter sp. (strain K31): queC, 7-cyano-7-deazaguanine synthase (B0SX50; physiological direction left-to-right; by sequence model)
- Caulobacter vibrioides (strain ATCC 19089 / CIP 103742 / CB 15) (Caulobacter crescentus): queC, 7-cyano-7-deazaguanine synthase (Q9A3P2; physiological direction left-to-right; by sequence model)
- Caulobacter vibrioides (strain NA1000 / CB15N) (Caulobacter crescentus): queC, 7-cyano-7-deazaguanine synthase (B8H3X3; physiological direction left-to-right; by sequence model)
- Cellvibrio japonicus (strain Ueda107) (Pseudomonas fluorescens subsp. cellulosa): queC, 7-cyano-7-deazaguanine synthase (B3PC22; physiological direction left-to-right; by sequence model)
- Chelativorans sp. (strain BNC1): queC, 7-cyano-7-deazaguanine synthase (Q11B05; physiological direction left-to-right; by sequence model)
- Chlorobaculum parvum (strain DSM 263 / NCIMB 8327) (Chlorobium vibrioforme subsp. thiosulfatophilum): queC, 7-cyano-7-deazaguanine synthase (B3QPB3; physiological direction left-to-right; by sequence model)
- Chlorobaculum tepidum (strain ATCC 49652 / DSM 12025 / NBRC 103806 / TLS) (Chlorobium tepidum): queC, 7-cyano-7-deazaguanine synthase (Q8KF00; physiological direction left-to-right; by sequence model)
- Chlorobium chlorochromatii (strain CaD3): queC, 7-cyano-7-deazaguanine synthase (Q3AR02; physiological direction left-to-right; by sequence model)
- Chlorobium limicola (strain DSM 245 / NBRC 103803 / 6330): queC, 7-cyano-7-deazaguanine synthase (B3EGF5; physiological direction left-to-right; by sequence model)
- Chlorobium luteolum (strain DSM 273 / BCRC 81028 / 2530) (Pelodictyon luteolum): queC, 7-cyano-7-deazaguanine synthase (Q3B5F4; physiological direction left-to-right; by sequence model)
- Chlorobium phaeobacteroides (strain BS1): queC, 7-cyano-7-deazaguanine synthase (B3ENV8; physiological direction left-to-right; by sequence model)
- Chlorobium phaeobacteroides (strain DSM 266 / SMG 266 / 2430): queC, 7-cyano-7-deazaguanine synthase (A1BHS4; physiological direction left-to-right; by sequence model)
- Chlorobium phaeovibrioides (strain DSM 265 / 1930) (Prosthecochloris vibrioformis (strain DSM 265)): queC, 7-cyano-7-deazaguanine synthase (A4SDQ0; physiological direction left-to-right; by sequence model)
- Chloroherpeton thalassium (strain ATCC 35110 / GB-78): queC, 7-cyano-7-deazaguanine synthase (B3QS09; physiological direction left-to-right; by sequence model)
- Chromobacterium violaceum (strain ATCC 12472 / DSM 30191 / JCM 1249 / CCUG 213 / NBRC 12614 / NCIMB 9131 / NCTC 9757 / MK): queC, 7-cyano-7-deazaguanine synthase (Q7NSB9; physiological direction left-to-right; by sequence model)
- Chromohalobacter israelensis (strain ATCC BAA-138 / DSM 3043 / CIP 106854 / NCIMB 13768 / 1H11) (Chromohalobacter salexigens): queC, 7-cyano-7-deazaguanine synthase (Q1QVW9; physiological direction left-to-right; by sequence model)
- Citrifermentans bemidjiense (strain ATCC BAA-1014 / DSM 16622 / JCM 12645 / Bem) (Geobacter bemidjiensis): queC, 7-cyano-7-deazaguanine synthase (B5EDQ7; physiological direction left-to-right; by sequence model)
- Citrobacter koseri (strain ATCC BAA-895 / CDC 4225-83 / SGSC4696): queC, 7-cyano-7-deazaguanine synthase (A8AK09; physiological direction left-to-right; by sequence model)
- Clostridium acetobutylicum (strain ATCC 824 / DSM 792 / JCM 1419 / IAM 19013 / LMG 5710 / NBRC 13948 / NRRL B-527 / VKM B-1787 / 2291 / W): queC, 7-cyano-7-deazaguanine synthase (Q97D53; physiological direction left-to-right; by sequence model)
- Clostridium beijerinckii (strain ATCC 51743 / NCIMB 8052) (Clostridium acetobutylicum): queC, 7-cyano-7-deazaguanine synthase (A6LWG7; physiological direction left-to-right; by sequence model)
- Clostridium botulinum (strain 657 / Type Ba4): queC, 7-cyano-7-deazaguanine synthase (C3KVW4; physiological direction left-to-right; by sequence model)
- Clostridium botulinum (strain ATCC 19397 / Type A): queC, 7-cyano-7-deazaguanine synthase (A7FU68; physiological direction left-to-right; by sequence model)
- Clostridium botulinum (strain Hall / ATCC 3502 / NCTC 13319 / Type A): queC, 7-cyano-7-deazaguanine synthase (A5I232; physiological direction left-to-right; by sequence model)
- Clostridium botulinum (strain Kyoto / Type A2): queC, 7-cyano-7-deazaguanine synthase (C1FN27; physiological direction left-to-right; by sequence model)
- Clostridium botulinum (strain Langeland / NCTC 10281 / Type F): queC, 7-cyano-7-deazaguanine synthase (A7GDP2; physiological direction left-to-right; by sequence model)
- Clostridium botulinum (strain Loch Maree / Type A3): queC, 7-cyano-7-deazaguanine synthase (B1L1S2; physiological direction left-to-right; by sequence model)
- Clostridium botulinum (strain Okra / Type B1): queC, 7-cyano-7-deazaguanine synthase (B1IL95; physiological direction left-to-right; by sequence model)
- Clostridium kluyveri (strain ATCC 8527 / DSM 555 / NBRC 12016 / NCIMB 10680 / K1): queC, 7-cyano-7-deazaguanine synthase (A5N597; physiological direction left-to-right; by sequence model)
- Clostridium kluyveri (strain NBRC 12016): queC, 7-cyano-7-deazaguanine synthase (B9DYU5; physiological direction left-to-right; by sequence model)
- Clostridium novyi (strain NT): queC, 7-cyano-7-deazaguanine synthase (A0Q1F7; physiological direction left-to-right; by sequence model)
- Colwellia psychrerythraea (strain 34H / ATCC BAA-681) (Vibrio psychroerythus): queC2, 7-cyano-7-deazaguanine synthase 2 (Q47ZY2; physiological direction left-to-right; by sequence model); queC1, 7-cyano-7-deazaguanine synthase 1 (Q480C9; physiological direction left-to-right; by sequence model)
- Coxiella burnetii (strain Dugway 5J108-111): queC, 7-cyano-7-deazaguanine synthase (A9KDD3; physiological direction left-to-right; by sequence model)
- Coxiella burnetii (strain RSA 331 / Henzerling II): queC, 7-cyano-7-deazaguanine synthase (A9NBS5; physiological direction left-to-right; by sequence model)
- Coxiella burnetii (strain RSA 493 / Nine Mile phase I): queC, 7-cyano-7-deazaguanine synthase (Q83A28; physiological direction left-to-right; by sequence model)
- Cronobacter sakazakii (strain ATCC BAA-894) (Enterobacter sakazakii): queC, 7-cyano-7-deazaguanine synthase (A7MFJ8; physiological direction left-to-right; by sequence model)
- Cupriavidus metallidurans (strain ATCC 43123 / DSM 2839 / NBRC 102507 / CH34) (Ralstonia metallidurans): queC, 7-cyano-7-deazaguanine synthase (Q1LJY1; physiological direction left-to-right; by sequence model)
- Cupriavidus necator (strain ATCC 17699 / DSM 428 / KCTC 22496 / NCIMB 10442 / H16 / Stanier 337) (Ralstonia eutropha): queC, 7-cyano-7-deazaguanine synthase (Q0K7W8; physiological direction left-to-right; by sequence model)
- Cupriavidus pinatubonensis (strain JMP 134 / LMG 1197) (Cupriavidus necator (strain JMP 134)): queC, 7-cyano-7-deazaguanine synthase (Q474K5; physiological direction left-to-right; by sequence model)
- Cupriavidus taiwanensis (strain DSM 17343 / BCRC 17206 / CCUG 44338 / CIP 107171 / LMG 19424 / R1) (Ralstonia taiwanensis (strain LMG 19424)): queC, 7-cyano-7-deazaguanine synthase (B3R5T4; physiological direction left-to-right; by sequence model)
- Cyanothece sp. (strain PCC 7425 / ATCC 29141): queC, 7-cyano-7-deazaguanine synthase (B8HQ99; physiological direction left-to-right; by sequence model)
- Dechloromonas aromatica (strain RCB): queC, 7-cyano-7-deazaguanine synthase (Q478G3; physiological direction left-to-right; by sequence model)
- Desulfatibacillum aliphaticivorans: queC, 7-cyano-7-deazaguanine synthase (B8FMW6; physiological direction left-to-right; by sequence model)
- Desulfitobacterium hafniense (strain DSM 10664 / DCB-2): queC, 7-cyano-7-deazaguanine synthase (B8G1I4; physiological direction left-to-right; by sequence model)
- Desulfitobacterium hafniense (strain Y51): queC2, 7-cyano-7-deazaguanine synthase 2 (Q24VU8; physiological direction left-to-right; by sequence model); queC1, 7-cyano-7-deazaguanine synthase 1 (Q24ZT5; physiological direction left-to-right; by sequence model)
- Desulforamulus reducens (strain ATCC BAA-1160 / DSM 100696 / MI-1) (Desulfotomaculum reducens): queC, 7-cyano-7-deazaguanine synthase (A4J5C7; physiological direction left-to-right; by sequence model)
- Desulforudis audaxviator (strain MP104C): queC, 7-cyano-7-deazaguanine synthase (B1I3W2; physiological direction left-to-right; by sequence model)
- Desulfotalea psychrophila (strain LSv54 / DSM 12343): queC, 7-cyano-7-deazaguanine synthase (Q6ARX9; physiological direction left-to-right; by sequence model)
- Ectopseudomonas mendocina (strain ymp) (Pseudomonas mendocina): queC, 7-cyano-7-deazaguanine synthase (A4XRT0; physiological direction left-to-right; by sequence model)
- Edwardsiella ictaluri (strain 93-146): queC, 7-cyano-7-deazaguanine synthase (C5BCK3; physiological direction left-to-right; by sequence model)
- Enterobacter sp. (strain 638): queC, 7-cyano-7-deazaguanine synthase (A4W7B5; physiological direction left-to-right; by sequence model)
- Erwinia tasmaniensis (strain DSM 17950 / CFBP 7177 / CIP 109463 / NCPPB 4357 / Et1/99): queC, 7-cyano-7-deazaguanine synthase (B2VIU4; physiological direction left-to-right; by sequence model)
- Erythrobacter litoralis (strain HTCC2594): queC, 7-cyano-7-deazaguanine synthase (Q2N612; physiological direction left-to-right; by sequence model)
- Escherichia coli (strain 55989 / EAEC): queC, 7-cyano-7-deazaguanine synthase (B7L681; physiological direction left-to-right; by sequence model)
- Escherichia coli (strain ATCC 8739 / DSM 1576 / NBRC 3972 / NCIMB 8545 / WDCM 00012 / Crooks): queC, 7-cyano-7-deazaguanine synthase (B1J004; physiological direction left-to-right; by sequence model)
- Escherichia coli (strain K12 / DH10B): queC, 7-cyano-7-deazaguanine synthase (B1XFN2; physiological direction left-to-right; by sequence model)
- Escherichia coli (strain K12 / MC4100 / BW2952): queC, 7-cyano-7-deazaguanine synthase (C4ZTK1; physiological direction left-to-right; by sequence model)
- Escherichia coli (strain K12): queC, 7-cyano-7-deazaguanine synthase (P77756; physiological direction left-to-right; by sequence model)
- Escherichia coli (strain SE11): queC, 7-cyano-7-deazaguanine synthase (B6HZQ1; physiological direction left-to-right; by sequence model)
- Escherichia coli (strain SMS-3-5 / SECEC): queC, 7-cyano-7-deazaguanine synthase (B1LJK1; physiological direction left-to-right; by sequence model)
- Escherichia coli (strain UTI89 / UPEC): queC, 7-cyano-7-deazaguanine synthase (Q1RF91; physiological direction left-to-right; by sequence model)
- Escherichia coli O127:H6 (strain E2348/69 / EPEC): queC, 7-cyano-7-deazaguanine synthase (B7UJR7; physiological direction left-to-right; by sequence model)
- Escherichia coli O139:H28 (strain E24377A / ETEC): queC, 7-cyano-7-deazaguanine synthase (A7ZIK2; physiological direction left-to-right; by sequence model)
- Escherichia coli O157:H7: queC, 7-cyano-7-deazaguanine synthase (Q8XE52; physiological direction left-to-right; by sequence model)
- Escherichia coli O157:H7 (strain EC4115 / EHEC): queC, 7-cyano-7-deazaguanine synthase (B5Z3V1; physiological direction left-to-right; by sequence model)
- Escherichia coli O17:K52:H18 (strain UMN026 / ExPEC): queC, 7-cyano-7-deazaguanine synthase (B7N8Z8; physiological direction left-to-right; by sequence model)

These participants make up RHEA:85175: 7-carboxy-7-carbaguanine + ATP + H(+) = 7-carboxyadenylyl-7-carbaguanine + diphosphate
Cross-references: MetaCyc RXN-25371
Comment: RHEA:85175 part of RHEA:27982 (part 1 of 3)
